MetaCyc pathway: sulfoacetaldehyde degradation II

1 reaction in ModelSEED biochemistry, ordered through shared intermediates.

1. rxn04789 | sulfoacetaldehyde:NAD+ oxidoreductase | H2O + NAD + Sulfoacetaldehyde => NADH + 2 H+ + Sulfoacetate | EC 1.2.1.73; dG'0 -8.9 +/- 0.4 kcal/mol (eQuilibrator)

Classes: Sulfoacetaldehyde Degradation; Sulfur Compound Metabolism; Inorganic Nutrient Metabolism; Degradation/Utilization/Assimilation